Organism: Homo sapiens

Complexes listed under this subunit:
1. [this subunit] x2 [PDB; PDB:2jnj]

Subunit: GTF2H5